Reaction: bixin dialdehyde + NAD(+) + H2O = NADH + cerebronic acid
Not balanced or not checked.
Compounds:
- bixin dialdehyde (MNXM10828; chebi:133327), C24H28O2, charge 0, SMILES CC(/C=C/C=O)=C\C=C\C(C)=C\C=C\C=C(C)\C=C\C=C(C)\C=C\C=O
- NAD(+) (MNXM8; chebi:57540), C21H26N7O14P2, charge -1, SMILES NC(=O)C1=CC=C[N+]([C@@H]2O[C@H](COP(=O)([O-])OP(=O)([O-])OC[C@H]3O[C@@H](N4C=NC5=C4N=CN=C5N)[C@H](O)[C@@H]3O)[C@@H](O)[C@H]2O)=C1
- H2O (WATER; mnx:WATER), H2O, charge 0, SMILES [H]O[H]
- NADH (MNXM10; chebi:57945), C21H27N7O14P2, charge -2, SMILES NC(=O)C1=CN([C@@H]2O[C@H](COP(=O)([O-])OP(=O)([O-])OC[C@H]3O[C@@H](N4C=NC5=C4N=CN=C5N)[C@H](O)[C@@H]3O)[C@@H](O)[C@H]2O)C=CC1
- cerebronic acid (MNXM46138; chebi:61302), C24H48O3, charge 0, SMILES CCCCCCCCCCCCCCCCCCCCCCC(O)C(=O)O

The same reaction in each source database:
- ModelSEED: H2O + NAD + 18 H+ + bixin aldehyde = NADH + 2-Hydroxytetracosanoic acid

Names: aldehyde dehydrogenase [NAD(P)+]; ALDEHYDE-DEHYDROGENASE-NADORNOP+-RXN.c.metaexp.CPD-7968_CPD-8472_NAD_NADH; ALDH; aldehyde:NAD(P)+ oxidoreductase; aldehyde dehydrogenase [NAD(P)(+)]
EC numbers: 1.2.1.5 (aldehyde dehydrogenase [NAD(P)(+)])
Source identifiers: ModelSEED rxn36563
MetaNetX MNXR181874
